Relations of Homo sapiens SPRR2B in Comparative Toxicogenomics Database, through Pathway Commons

SPRR2B is affected by 2,3,7,8-tetrachlorodibenzodioxine [PMID 21835898, 23152189]; Arsenic [PMID 32525701]; Lactic Acid [PMID 30851411]; aflatoxin B1 [PMID 27153756]; all-trans-retinoic acid [PMID 25240866]; benzo[a]pyrene [PMID 27901495]; bisphenol A [PMID 20438831, 29275510]; carmustine [PMID 15980968]; hydroquinone [PMID 25240866, 31256213]; nickel atom [PMID 25583101]; progesterone [PMID 17404688]; silicon dioxide [PMID 25351596].